YvbF/YvaV regulon
Bacillus subtilis subsp. subtilis str. 168, RegPrecise 3

Biological process: Osmotic stress response
Regulator family: MarR
Regulator locus tag: BSU33740, BSU33840
Regulog: YvbF/YvaV - Bacillales
Regulator type: Transcription factor
Regulation mode: repressor
Size: 10 genes in 4 operons
Method: comparative genomics reconstruction; positions are relative to the first gene's start codon

Regulated operons:
Operon opuCA-opuCB-opuCC-opuCD
  Site: TAAACTTTTTATTTTACAAAGTTCA at -85 (score 7.5)
  opuCA (BSU33830): Osmotically activated L-carnitine/crotonobetaine/gamma-butyrobetaine/choline-O-sulphate/ectoine/choline ABC transporter, ATP-binding protein OpuCA
  opuCB (BSU33820): Osmotically activated L-carnitine/crotonobetaine/gamma-butyrobetaine/choline-O-sulphate/ectoine/choline ABC transporter, permease protein OpuCB
  opuCC (BSU33810): Osmotically activated L-carnitine/crotonobetaine/gamma-butyrobetaine/choline-O-sulphate/ectoine/choline ABC transporter, substrate-binding protein
  opuCD (BSU33800): Osmotically activated L-carnitine/crotonobetaine/gamma-butyrobetaine/choline-O-sulphate/ectoine/choline ABC transporter, permease protein OpuCD
Operon yvbF
  Site: TGAACTTTGTAAAATAAAAAGTTTA at -203 (score 7.5)
  yvbF (BSU33840): Transcriptional regulator of choline transport, MarR family
Operon yvaV
  Site: TAAAGTTTATAAAATAAAAAGTTTA at -198 (score 7.1)
  yvaV (BSU33740): Transcriptional regulator of choline transport, MarR family
Operon opuBA-opuBB-opuBC-opuBD
  Site: TAAACTTTTTATTTTATAAACTTTA at -110 (score 7.1)
  opuBA (BSU33730): Osmotically activated choline ABC transporter, ATP-binding protein OpuBA
  opuBB (BSU33720): Osmotically activated choline ABC transporter, permease protein OpuBB
  opuBC (BSU33710): Osmotically activated choline ABC transporter, substrate-binding protein OpuBC
  opuBD (BSU33700): Osmotically activated choline ABC transporter, permease protein OpuBB
